Reaction: ATP + CRCK1 <-> ADP + phosphorylated CRCK1 (SABIO-RK)

Arabidopsis thaliana: non-specific serine/threonine protein kinase (EC 2.7.11.1).
  - CRCK1 + ATP => ADP + phosphorylated CRCK1; rate law Michaelis-Menten; recombinant; pH 7.5, 25 °C; Km(ATP) 1e-06 M, concentration(Calmodulin) 5e-06 M, concentration(Mg2+) 0.01 M, Vmax 4.817e-09 mol s^-1 g^-1, concentration(CRCK1) 5e-07 M, concentration(ATP) 1e-07 to 1e-05 M
  - CRCK1 + ATP => ADP + phosphorylated CRCK1; rate law Michaelis-Menten; recombinant; pH 7.5, 25 °C; concentration(CRCK1) 5e-07 M, concentration(Mg2+) 0.01 M, Vmax 5.6e-10 mol s^-1 g^-1, Km(ATP) 1e-06 M, concentration(ATP) 1e-07 to 1e-05 M